A KEGG ortholog group

[Reactions catalysed]
Acetyl phosphate + Trimethylamine + Thioredoxin disulfide + H2O <=> Betaine + Orthophosphate + Thioredoxin (R07228)

[Pathways]
Glycine, serine and threonine metabolism (map00260)
Metabolic pathways (map01100)

[Functional classification]
KEGG Orthology (KO) > Not Included in Pathway or Brite > Unclassified: metabolism > Enzymes with EC numbers
Enzymes > 1. Oxidoreductases > 1.21  Catalysing the reaction X-H + Y-H = X-Y > 1.21.4  With a disulfide as acceptor > 1.21.4.2  glycine reductase
Enzymes > 1. Oxidoreductases > 1.21  Catalysing the reaction X-H + Y-H = X-Y > 1.21.4  With a disulfide as acceptor > 1.21.4.3  sarcosine reductase
Enzymes > 1. Oxidoreductases > 1.21  Catalysing the reaction X-H + Y-H = X-Y > 1.21.4  With a disulfide as acceptor > 1.21.4.4  betaine reductase

This ortholog is glycine/sarcosine/betaine reductase complex component A.
KEGG ortholog K10670
Symbol: grdA
EC: 1.21.4.2, 1.21.4.3, 1.21.4.4

[Cross-references]
GO: 0030699 0033794 0033795

[References]
Wagner M et al. Substrate-specific selenoprotein B of glycine reductase from Eubacterium acidaminophilum. Biochemical and molecular analysis. Eur J Biochem 260:38-49 (1999) doi:10.1046/j.1432-1327.1999.00107.x
